Pathway: glycerol degradation via glycerol kinase pathway
Organism: Chloroflexus aurantiacus (strain ATCC 29366 / DSM 635 / J-10-fl)

Class: Polyol metabolism

Sub-pathway: sn-glycerol 3-phosphate from glycerol
Step 1 of 1: Glycerol kinase, gene glpK (Caur_3292), UniProt A9WJ21, EC 2.7.1.30
  glycerol + ATP = sn-glycerol 3-phosphate + ADP + H(+) [RHEA:21644]
  Regulation: Inhibited by fructose 1,6-bisphosphate (FBP).
  Evidence for the pathway: by sequence model
